nca.ode (SBML model, repository matthiaskoenig/sbmlutils)

XPP model
This model was converted from XPP ode format to SBML using sbmlutils-0.1.5a6.
# Excitatory cortical neurons, normal [Ca]. # number Cm=1.0 number pms=3,pns=4 number VNa=55.0,t_tauh=-40.5,t_taun=-27.0 number thetaa=-50.0,sigmaa=20.0,thetab=-80.0,sigmab=-6.0,tauBs=15.0 number thetam=-30.0,sigmam=9.5,sigmah=-7.0,sigman=10.0,sigmaz=5.0 number VCa=120 number thetar=-20.0,sigmar=10.0,thetac=-30,sigmac=7 number pwrc=1,pwrq=4 # p gNa=35.0,gKdr=6.0,gL=0.05,Iapp=1.0 p gA=1.4,gNaP=0.2,gZ=1.0 p thetaz=-39.0,tauZs=75.0 p phi=10.0, thetah=-45.0 p thetan=-35.0,thetap=-41.0,sigmap=3.0 p VK=-90.0,VL=-70.0 p gCa=0.08,gKCa=10.0,gKAHP=5 p tauRs=1.0,aq=2,ac=6,tauq=450,tauCa=13,uuCa=0.13,tauKc=2 # GAMMAF(VV,theta,sigma)=1.0/(1.0+exp(-(VV-theta)/sigma)) ZFUNC(AA,CA,zz)=1/(1+(AA^zz/CA^zz)) # VVs'=(-gL*(VVs-VL)-INa-INaP-IKdr-IA-Iz-ICa-IKC-IAHP+Iappx)/Cm hhs'=phi*(GAMMAF(VVs,thetah,sigmah)-hhs)/(1.0+7.5*GAMMAF(VVs,t_tauh,-6.0)) nns'=phi*(GAMMAF(VVs,thetan,sigman)-nns)/(1.0+5.0*GAMMAF(VVs,t_taun,-15.0)) bbs'=(GAMMAF(VVs,thetab,sigmab)-bbs)/tauBs zzs'=(GAMMAF(VVs,thetaz,sigmaz)-zzs)/tauZs rrs'=(GAMMAF(VVs,thetar,sigmar)-rrs)/tauRs ccs'=(GAMMAF(VVs,thetac,sigmac)-ccs)/tauKc qqs'=(ZFUNC(aq,Ca,pwrq)-qqs)/tauq Ca'=-uuCa*ICa-Ca/tauCa # Iappx=Iapp #if(t<=3.0)then(Iapp)else(0.0) Minfs=GAMMAF(VVs,thetam,sigmam) Pinfs=GAMMAF(VVs,thetap,sigmap) Ainfs=GAMMAF(VVs,thetaa,sigmaa) mKCa=ZFUNC(ac,Ca,pwrc) # INa=gNa*(Minfs^pms)*hhs*(VVs-VNa) INaP=gNaP*Pinfs*(VVs-VNa) IKdr=gKdr*(nns^pns)*(VVs-VK) IA=gA*Ainfs^3*bbs*(VVs-VK) Iz=gZ*zzs*(VVs-VK) ICa=gCa*rrs^2*(VVs-VCa) IKC=gKCa*mKCa*ccs*(VVs-VK) IAHP=gKAHP*qqs*(VVs-VK) # VVs(0)=-71.962 hhs(0)=0.979199 nns(0)=0.0242166 bbs(0)=0.207565 zzs(0)=0.0013689 Ca[0]=0.000787 rrs(0)=0.005507 ccs(0)=0.002486 qqs(0)=0.0 # @ MAXSTOR=800000 @ BACK=Black @ XP=T @ YP=VVs @ AXES=2 @ TOTAL=500.0 @ DT=0.05 @ NJMP=1 @ T0=0.0 @ TRANS=0.0 @ NMESH=40 @ METH=rungekutta @ DTMIN=0.001 @ DTMAX=1.0 @ TOLER=0.00001 @ BOUND=10000.0 @ DELAY=0 @ XLO=0.0, XHI=500.0, YLO=-90.0, YHI=30.0 @ NTST=50,NMAX=2000,NPR=50 @ DS=0.02,DSMIN=0.001,DSMAX=0.5 @ PARMIN=-10,PARMAX=50,NORMMIN=0.0,NORMMAX=10000.0 @ AUTOVAR=VVs1,AUTOXMIN=-10.0,AUTOXMAX=50.0,AUTOYMIN=-90.0,AUTOYMAX=50.0 done
This file has been produced by sbmlutils.
Copyright © 2017 Matthias Koenig
Redistribution and use of any part of this model, with or without modification, are permitted provided that the following conditions are met:
Redistributions of this SBML file must retain the above copyright notice, this list of conditions and the following disclaimer.
Redistributions in a different form must reproduce the above copyright notice, this list of conditions and the following disclaimer in the documentation and/or other materials provided with the distribution.


Rules and equations
- d(vvs)/dt = ((-gl) * (vvs - vl) - ina - inap - ikdr - ia - iz - ica - ikc - iahp + iappx) / cm
- d(hhs)/dt = phi * (gammaf(vvs, thetah, sigmah) - hhs) / (1 + 7.5 * gammaf(vvs, t_tauh, -6))
- d(nns)/dt = phi * (gammaf(vvs, thetan, sigman) - nns) / (1 + 5 * gammaf(vvs, t_taun, -15))
- d(bbs)/dt = (gammaf(vvs, thetab, sigmab) - bbs) / taubs
- d(zzs)/dt = (gammaf(vvs, thetaz, sigmaz) - zzs) / tauzs
- d(rrs)/dt = (gammaf(vvs, thetar, sigmar) - rrs) / taurs
- d(ccs)/dt = (gammaf(vvs, thetac, sigmac) - ccs) / taukc
- d(qqs)/dt = (zfunc(aq, ca, pwrq) - qqs) / tauq
- d(ca)/dt = (-uuca) * ica - ca / tauca
- iappx = iapp
- minfs = gammaf(vvs, thetam, sigmam)
- pinfs = gammaf(vvs, thetap, sigmap)
- ainfs = gammaf(vvs, thetaa, sigmaa)
- mkca = zfunc(ac, ca, pwrc)
- ina = gna * minfs^pms * hhs * (vvs - vna)
- inap = gnap * pinfs * (vvs - vna)
- ikdr = gkdr * nns^pns * (vvs - vk)
- ia = ga * ainfs^3 * bbs * (vvs - vk)
- iz = gz * zzs * (vvs - vk)
- ica = gca * rrs^2 * (vvs - vca)
- ikc = gkca * mkca * ccs * (vvs - vk)
- iahp = gkahp * qqs * (vvs - vk)
- (variable not named in the file) = 0.000787
- t = time

Functions
- max(x, y) = {x if x > y; otherwise y}
- min(x, y) = {x if x < y; otherwise y}
- heav(x) = {0 if x < 0; 0.5 if x = 0; 1 if x > 0; otherwise 0}
- mod(x, y) = {x - y * ceiling(x / y) if x < 0 xor y < 0; otherwise x - y * floor(x / y)}
- gammaf(vv, theta, sigma) = 1 / (1 + exp((-(vv - theta)) / sigma))
- zfunc(aa, ca, zz) = 1 / (1 + aa^zz / ca^zz)

Parameters
cm (cm = 1.0) = 1; pms (pms = 3) = 3; pns (pns = 4) = 4; vna (vna = 55.0) = 55; t_tauh (t_tauh = -40.5) = -40.5; t_taun (t_taun = -27.0) = -27; thetaa (thetaa = -50.0) = -50; sigmaa (sigmaa = 20.0) = 20; thetab (thetab = -80.0) = -80; sigmab (sigmab = -6.0) = -6; taubs (taubs = 15.0) = 15; thetam (thetam = -30.0) = -30
sigmam (sigmam = 9.5) = 9.5; sigmah (sigmah = -7.0) = -7; sigman (sigman = 10.0) = 10; sigmaz (sigmaz = 5.0) = 5; vca (vca = 120) = 120; thetar (thetar = -20.0) = -20; sigmar (sigmar = 10.0) = 10; thetac (thetac = -30) = -30; sigmac (sigmac = 7) = 7; pwrc (pwrc = 1) = 1; pwrq (pwrq = 4) = 4; gna (gna = 35.0) = 35
gkdr (gkdr = 6.0) = 6; gl (gl = 0.05) = 0.05; iapp (iapp = 1.0) = 1; ga (ga = 1.4) = 1.4; gnap (gnap = 0.2) = 0.2; gz (gz = 1.0) = 1; thetaz (thetaz = -39.0) = -39; tauzs (tauzs = 75.0) = 75; phi (phi = 10.0) = 10; thetah (thetah = -45.0) = -45; thetan (thetan = -35.0) = -35; thetap (thetap = -41.0) = -41
sigmap (sigmap = 3.0) = 3; vk (vk = -90.0) = -90; vl (vl = -70.0) = -70; gca (gca = 0.08) = 0.08; gkca (gkca = 10.0) = 10; gkahp (gkahp = 5) = 5; taurs (taurs = 1.0) = 1; aq (aq = 2) = 2; ac (ac = 6) = 6; tauq (tauq = 450) = 450; tauca (tauca = 13) = 13; uuca (uuca = 0.13) = 0.13
taukc (taukc = 2) = 2; vvs (vvs = -71.962) = -71.962; hhs (hhs = 0.979199) = 0.979199; nns (nns = 0.0242166) = 0.0242166; bbs (bbs = 0.207565) = 0.207565; zzs (zzs = 0.0013689) = 0.0013689; rrs (rrs = 0.005507) = 0.005507; ccs (ccs = 0.002486) = 0.002486; qqs (qqs = 0.0) = 0; ca = 0